Organism: Marinobacter nauticus (strain ATCC 700491 / DSM 11845 / VT8) (Marinobacter aquaeolei)

Sub-pathway: CoA from (R)-pantothenate
Step 1 of 5: Type III pantothenate kinase, gene coaX (Maqu_0703), UniProt A1TYI2, EC 2.7.1.33
  (R)-pantothenate + ATP = (R)-4'-phosphopantothenate + ADP + H(+) [RHEA:16373]
  Cofactors: NH4(+), K(+)
  Location: Cytoplasm
  Evidence for the pathway: by sequence model
Step 4 of 5: Phosphopantetheine adenylyltransferase, gene coaD (Maqu_3575), UniProt A1U6M5, EC 2.7.7.3
  (R)-4'-phosphopantetheine + ATP + H(+) = 3'-dephospho-CoA + diphosphate [RHEA:19801]
  Cofactors: Mg(2+)
  Location: Cytoplasm
  Evidence for the pathway: by sequence model

Pathway: coenzyme A biosynthesis (cofactor biosynthesis) in Marinobacter nauticus (strain ATCC 700491 / DSM 11845 / VT8) (Marinobacter aquaeolei).
